Reaction: H+ + NADPH + O2 + Leukotriene E4 <-> H2O + NADP+ + 20-Hydroxy-leukotriene E4 (SABIO-RK)
Pathways: Arachidonic acid metabolism
KEGG Reaction: R04256